Glycolysis in Edwardsiella ictaluri (strain 93-146)

Class: Carbohydrate degradation

Sub-pathway: D-glyceraldehyde 3-phosphate and glycerone phosphate from D-glucose
Step 2 of 4: Glucose-6-phosphate isomerase, gene pgi (NT01EI_0210), UniProt C5B6Z1, EC 5.3.1.9
  alpha-D-glucose 6-phosphate = beta-D-fructose 6-phosphate [RHEA:11816]
  Location: Cytoplasm
  Evidence for the pathway: by sequence model
Step 3 of 4: ATP-dependent 6-phosphofructokinase, gene pfkA (NT01EI_3808), UniProt C5BC26, EC 2.7.1.11
  beta-D-fructose 6-phosphate + ATP = beta-D-fructose 1,6-bisphosphate + ADP + H(+) [RHEA:16109]
  Cofactors: Mg(2+)
  Regulation: Allosterically activated by ADP and other diphosphonucleosides, and allosterically inhibited by phosphoenolpyruvate.
  Location: Cytoplasm
  Function: Catalyzes the phosphorylation of D-fructose 6-phosphate to fructose 1,6-bisphosphate by ATP, the first committing step of glycolysis.
  Evidence for the pathway: by sequence model
Step 4 of 4: Fructose-bisphosphate aldolase, gene fba (NT01EI_3367), UniProt O52402, EC 4.1.2.13
  beta-D-fructose 1,6-bisphosphate = D-glyceraldehyde 3-phosphate + dihydroxyacetone phosphate [RHEA:14729]
  Cofactors: Zn(2+)

Sub-pathway: pyruvate from D-glyceraldehyde 3-phosphate
Step 3 of 5: 2,3-bisphosphoglycerate-dependent phosphoglycerate mutase, gene gpmA (NT01EI_2846), UniProt C5BEL3, EC 5.4.2.11
  (2R)-2-phosphoglycerate = (2R)-3-phosphoglycerate [RHEA:15901]
  Function: Catalyzes the interconversion of 2-phosphoglycerate and 3-phosphoglycerate.
  Evidence for the pathway: by sequence model
Step 4 of 5: Enolase, gene eno (NT01EI_3022), UniProt C5B8X2, EC 4.2.1.11
  (2R)-2-phosphoglycerate = phosphoenolpyruvate + H2O [RHEA:10164]
  Cofactors: Mg(2+)
  Location: Cytoplasm. Secreted. Cell surface
  Evidence for the pathway: by sequence model
